# V/A-type H+/Na+-transporting ATPase subunit A
KEGG ortholog K02117
Symbol: ATPVA, ntpA, atpA
EC: 7.1.2.2, 7.2.2.1

Pathways:
* Oxidative phosphorylation (map00190)
* Metabolic pathways (map01100)

Modules:
* V/A-type ATPase, prokaryotes (M00159)

Functional classification:
* Enzymes > 7. Translocases > 7.1  Catalysing the translocation of protons > 7.1.2  Linked to the hydrolysis of a nucleoside triphosphate > 7.1.2.2  H+-transporting two-sector ATPase
* Enzymes > 7. Translocases > 7.2  Catalysing the translocation of inorganic cations > 7.2.2  Linked to the hydrolysis of a nucleoside triphosphate > 7.2.2.1  Na+-transporting two-sector ATPase

Cross-references:
* COG: COG1155
* GO: 0046961 0046962
* TC: 3.A.2.2 3.A.2.3

References:
* Takase K et al. Sequencing and characterization of the ntp gene cluster for vacuolar-type Na(+)-translocating ATPase of Enterococcus hirae. J Biol Chem 269:11037-44 (1994) PMID:8157629
